1,3,6-trinitropyrene
Cricetulus griseus, Comparative Toxicogenomics Database, MeSH C037414

1,3,6-trinitropyrene results in increased mutagenesis of gene:
- HPRT1 (PMID 6681862)
